Organism: Bos taurus
Type: enzyme
General function: Involved in growth factor activity
Specific function: Plays an important role in the regulation of cell proliferation and cell differentiation. Required for normal regulation of the hair growth cycle. Functions as an inhibitor of hair elongation by promoting progression from anagen, the growth phase of the hair follicle, into catagen the apoptosis-induced regression phase (By similarity).

## Associated metabolites
Heparin

Protein: Fibroblast growth factor 5 (gene FGF5, UniProt A0MTF4, BMDBP01407)